MNXR193507: reaction in the MetaNetX namespace

Reaction: UDP + beta-D-GlcA-(1->4)-3-O-acetyl-alpha-L-Fuc-(1->3)-beta-D-Ribf-(1->4)-[alpha-L-Fuc-(1->2)]-beta-D-Gal-(1->3)-alpha-D-GlcNAc-PP-Und + H(+) = UDP-alpha-D-glucuronate + 3-O-acetyl-alpha-L-Fuc-(1->3)-beta-D-Ribf-(1->4)-[alpha-L-Fuc-(1->2)]-beta-D-Gal-(1->3)-alpha-D-GlcNAc-PP-Und
Mass and charge balanced.
Compounds:
- UDP (MNXM1102128; chebi:58223), C9H11N2O12P2, charge -3, SMILES O=C1C=CN([C@@H]2O[C@H](COP(=O)([O-])OP(=O)([O-])[O-])[C@@H](O)[C@H]2O)C(=O)N1
- beta-D-GlcA-(1->4)-3-O-acetyl-alpha-L-Fuc-(1->3)-beta-D-Ribf-(1->4)-[alpha-L-Fuc-(1->2)]-beta-D-Gal-(1->3)-alpha-D-GlcNAc-PP-Und (MNXM1132545; metacycM:CPD-23807), C94H150NO36P2, charge -3, SMILES CC(=O)N[C@H]1[C@@H](OP(=O)([O-])OP(=O)([O-])OC/C=C(/C)CC/C=C(/C)CC/C=C(/C)CC/C=C(/C)CC/C=C(/C)CC/C=C(/C)CC/C=C(/C)CC/C=C(/C)CC/C=C(\C)CC/C=C(\C)CCC=C(C)C)O[C@H](CO)[C@@H](O)[C@@H]1O[C@@H]1O[C@H](CO)[C@H](O[C@@H]2O[C@H](CO)[C@@H](O[C@@H]3O[C@@H](C)[C@@H](O[C@@H]4O[C@H](C(=O)[O-])[C@@H](O)[C@H](O)[C@H]4O)[C@@H](OC(C)=O)[C@@H]3O)[C@H]2O)[C@H](O)[C@H]1O[C@@H]1O[C@@H](C)[C@@H](O)[C@@H](O)[C@@H]1O
- H(+) (MNXM1; mnx:PROTON), H, charge 1, SMILES [H+]
- UDP-alpha-D-glucuronate (MNXM1104890; chebi:58052), C15H19N2O18P2, charge -3, SMILES O=C1C=CN([C@@H]2O[C@H](COP(=O)([O-])OP(=O)([O-])O[C@H]3O[C@H](C(=O)[O-])[C@@H](O)[C@H](O)[C@H]3O)[C@@H](O)[C@H]2O)C(=O)N1
- 3-O-acetyl-alpha-L-Fuc-(1->3)-beta-D-Ribf-(1->4)-[alpha-L-Fuc-(1->2)]-beta-D-Gal-(1->3)-alpha-D-GlcNAc-PP-Und (MNXM1132544; metacycM:CPD-23806), C88H143NO30P2, charge -2, SMILES CC(=O)N[C@H]1[C@@H](OP(=O)([O-])OP(=O)([O-])OC/C=C(/C)CC/C=C(/C)CC/C=C(/C)CC/C=C(/C)CC/C=C(/C)CC/C=C(/C)CC/C=C(/C)CC/C=C(/C)CC/C=C(\C)CC/C=C(\C)CCC=C(C)C)O[C@H](CO)[C@@H](O)[C@@H]1O[C@@H]1O[C@H](CO)[C@H](O[C@@H]2O[C@H](CO)[C@@H](O[C@@H]3O[C@@H](C)[C@@H](O)[C@@H](OC(C)=O)[C@@H]3O)[C@H]2O)[C@H](O)[C@H]1O[C@@H]1O[C@@H](C)[C@@H](O)[C@@H](O)[C@@H]1O
EC numbers: 2.4.1

The same reaction in each source database:
- MetaCyc RXN-21897: UDP-alpha-D-glucuronate + 3-O-acetyl-alpha-L-Fuc-(1->3)-beta-D-Ribf-(1->4)-[alpha-L-Fuc-(1->2)]-beta-D-Gal-(1->3)-alpha-D-GlcNAc-PP-Und => UDP + beta-D-GlcA-(1->4)-3-O-acetyl-alpha-L-Fuc-(1->3)-beta-D-Ribf-(1->4)-[alpha-L-Fuc-(1->2)]-beta-D-Gal-(1->3)-alpha-D-GlcNAc-PP-Und + H+
